Relations of Homo sapiens GUCY1A2 in Comparative Toxicogenomics Database, through Pathway Commons
Pathway Commons computed the links between genes from records about chemicals. Many just mean that two genes share a chemical or a treatment in the cited papers.

GUCY1A2 has its expression controlled by NOG [PMID 27188386].
GUCY1A2 is affected by 2,2',5,5'-tetrachlorobiphenyl [PMID 36804509]; 2,4-dibromophenyl 2,4,6-tribromophenyl ether [PMID 31675489]; 3,3',5,5'-tetrabromobisphenol A [PMID 31675489]; 4,4'-sulfonyldiphenol [PMID 31601247]; O-methyleugenol [PMID 32234424]; Resveratrol [PMID 23557933]; S-(1,2-dichlorovinyl)-L-cysteine [PMID 35811015]; aflatoxin B1 [PMID 32234424]; amiodarone [PMID 19774075]; aristolochic acid A [PMID 33212167]; benzo[a]pyrene [PMID 17879257, 27901495]; benzo[e]pyrene [PMID 30157460]; bisphenol A [PMID 31601247]; butanal [PMID 26079696]; cadmium atom [PMID 35301059]; decabromodiphenyl ether [PMID 31675489]; dorsomorphin [PMID 27188386]; doxorubicin [PMID 29803840]; entinostat [PMID 27188386]; fonofos [PMID 22847954]; fulvestrant [PMID 31601247]; hydroquinone O-beta-D-glucopyranoside [PMID 17103032]; kojic acid [PMID 16595896]; lead(0) [PMID 28903495]; lipopolysaccharide [PMID 35811015].
GUCY1A2 is affected by methapyrilene [PMID 30157460]; nickel atom [PMID 24768652, 25583101]; p-chloromercuribenzoic acid [PMID 26272509, 27188386]; parathion [PMID 22847954]; phenylmercury acetate [PMID 26272509, 27188386]; silicon dioxide [PMID 23806026]; sodium arsenite [PMID 34032870]; temozolomide [PMID 31758290]; terbufos [PMID 22847954]; trichostatin A [PMID 28542535]; triclosan [PMID 30510588]; valproic acid [PMID 27188386, 28001369, 29427782].